superpathway of C28 brassinosteroid biosynthesis

Source: MetaCyc pathway diagram

Processes:
1. campesterol => campest-4-en-3β-ol
   catalysed by: Δ5-Δ4-isomerase
2. NAD+ + campest-4-en-3β-ol => campest-4-en-3-one + H+ + NADH
   catalysed by: 3β-hydroxysteroid dehydrogenase
3. H+ + campest-4-en-3-one + NADPH => (5α)-campestan-3-one + NADP+
   catalysed by: DET2
4. O2 + (5α)-campestan-3-one + H+ + NADPH => H2O + (22S,24R)-22-hydroxy-5α-ergostan-3-one + NADP+
   catalysed by: DWF4
5. A(H2) + (22S,24R)-22-hydroxy-5α-ergostan-3-one => A + 3-epi-6-deoxocathasterone
6. 3-epi-6-deoxocathasterone + O2 + NADPH + H+ => 6-deoxotyphasterol + NADP+ + H2O
   catalysed by: CYP90D1; CYP90C1
7. A(H2) + 3-dehydro-6-deoxoteasterone => 6-deoxotyphasterol + A
8. 6-deoxotyphasterol + H+ + O2 + NADPH => H2O + NADP+ + 6-hydroxytyphasterol
   catalysed by: brassinolide synthase; BR6ox
9. 6-hydroxytyphasterol + NADP+ => typhasterol + NADPH + H+
   catalysed by: BR6ox; brassinolide synthase
10. O2 + A(H2) + typhasterol => A + castasterone + H2O
   catalysed by: CYP90D1; CYP90C1
11. O2 + A(H2) + 6-deoxotyphasterol => A + 6-deoxocastasterone + H2O
   catalysed by: CYP90D1; CYP90C1
12. (22S,24R)-22-hydroxy-5α-ergostan-3-one + A(H2) => A + 6-deoxocathasterone
13. O2 + NADPH + H+ + campesterol => NADP+ + (22α)-hydroxy-campesterol + H2O
   catalysed by: DWF4
14. (22α)-hydroxy-campesterol + NADPH + H+ + O2 => (22R,23R)-22,23-dihydroxycampesterol + NADP+ + H2O
   catalysed by: CYP90C1; CYP90D1
15. A(H2) + O2 + campestanol => (6α)-hydroxycampestanol + H2O + A
16. 3-dehydro-6-deoxoteasterone + A(H2) => A + 6-deoxoteasterone
17. cathasterone + O2 + A(H2) => H2O + A + teasterone
   catalysed by: CPD
18. A + (22R,23R)-22,23-dihydroxycampesterol => A(H2) + (22R,23R)-22,23-dihydroxy-campest-4-en-3-one
19. A(H2) + 3-dehydroteasterone => A + typhasterol
20. A + 3-dehydro-6-deoxoteasterone => (22R,23R)-22,23-dihydroxy-campest-4-en-3-one + A(H2)
21. (5α)-campestan-3-one + A(H2) => A + campestanol
22. H+ + NADPH + campestanol + O2 => 6-deoxocathasterone + NADP+ + H2O
   catalysed by: DWF4
23. 6-deoxocathasterone + A(H2) + O2 => 6-deoxoteasterone + H2O + A
   catalysed by: CPD
24. A + (22α)-hydroxy-campesterol => (22α)-hydroxy-campest-4-en-3-one + A(H2)
   catalysed by: 3β-hydroxysteroid dehydrogenase/Δ5-Δ4-isomerase
25. O2 + campest-4-en-3-one + H+ + NADPH => (22α)-hydroxy-campest-4-en-3-one + H2O + NADP+
   catalysed by: DWF4
26. (22α)-hydroxy-campest-4-en-3-one + H+ + NADPH => (22S,24R)-22-hydroxy-5α-ergostan-3-one + NADP+
   catalysed by: DET2
27. H+ + (22S,24R)-22-hydroxy-5α-ergostan-3-one + O2 + NADPH => NADP+ + H2O + 3-dehydro-6-deoxoteasterone
   catalysed by: CYP90C1; CYP90D1
28. O2 + H+ + 3-dehydro-6-deoxoteasterone + NADPH => NADP+ + H2O + 3-dehydro-6-hydroxyteasterone
   catalysed by: BR6ox; brassinolide synthase
29. 3-dehydro-6-hydroxyteasterone + NADP+ => NADPH + 3-dehydroteasterone + H+
   catalysed by: BR6ox; brassinolide synthase
30. A(H2) + 3-dehydroteasterone => A + teasterone
31. A + (6α)-hydroxycampestanol => 6-oxocampestanol + A(H2)
32. H+ + O2 + 6-oxocampestanol + NADPH => H2O + NADP+ + cathasterone
   catalysed by: DWF4
33. O2 + H+ + NADPH + 6-deoxoteasterone => H2O + 6-hydroxyteasterone + NADP+
   catalysed by: brassinolide synthase; BR6ox
34. 6-hydroxyteasterone + NADP+ => NADPH + H+ + teasterone
   catalysed by: BR6ox; brassinolide synthase
35. teasterone + H+ + NADPH + O2 => 7-oxateasterone + H2O + NADP+
   catalysed by: brassinolide synthase
36. 7-oxateasterone => 7-oxatyphasterol
37. O2 + NADPH + (22α)-hydroxy-campest-4-en-3-one + H+ => (22R,23R)-22,23-dihydroxy-campest-4-en-3-one + NADP+ + H2O
   catalysed by: CYP90D1; CYP90C1
38. typhasterol + O2 + H+ + NADPH => NADP+ + H2O + 7-oxatyphasterol
   catalysed by: brassinolide synthase
39. 6-deoxocastasterone + O2 + NADPH + H+ => H2O + NADP+ + 6α-hydroxy-castasterone
   catalysed by: BR6ox; brassinolide synthase
40. 6α-hydroxy-castasterone + NADP+ => NADPH + castasterone + H+
   catalysed by: brassinolide synthase; BR6ox
41. H+ + O2 + NADPH + castasterone => H2O + NADP+ + brassinolide
   catalysed by: brassinolide synthase

Identifier: PWY-6544
